YTA7 drives ATP-depedent nucleosome disassembly and is stimulated by S-CDK
GO-CAM causal activity model. Organism: Saccharomyces cerevisiae S288C.

Activities:
1. ATP-dependent chromatin remodeler activity, enabled by YTA7 [PMID 34471130]
   occurs in: chromatin [PMID 34471130]
   part of: nucleosome disassembly (part of DNA-templated DNA replication) [PMID 34471130]

2. cyclin-dependent protein serine/threonine kinase activity, enabled by CPX-1702 [PMID 34471130]
   input: YTA7 [PMID 34471130]
   part of: positive regulation of ATP-dependent activity (input YTA7) [PMID 34471130]

3. cyclin-dependent protein serine/threonine kinase activity, enabled by CPX-1702 [PMID 34471130]
   input: YTA7 [PMID 34471130]
   part of: positive regulation of nucleosome disassembly [PMID 34471130]

Gene products: CPX-1702, YTA7